Organism: Mus musculus
Source: PhosphoSitePlus kinase-substrate dataset
Notation: residue and position, then seven residues on each side, with modifiable residues in lower case

Substrates (2):
- Stat3 (signal transducer and activator of transcription 3): Y705 DPGsAAPyLktkFIC (in vivo, human kinase)
- L1cam (L1 cell adhesion molecule): Y1232 DGsFIGQySGKKEKE in Bravo_FIGEY (in vivo)

Kinase: Ephb1 (Eph receptor B1)
